Organism: Triticum aestivum (Wheat)

Sub-pathway: S-adenosyl-L-methionine from L-methionine
Step 1 of 1: S-adenosylmethionine synthase, gene SAMS, UniProt B0LXM0, EC 2.5.1.6
  L-methionine + ATP + H2O = S-adenosyl-L-methionine + phosphate + diphosphate [RHEA:21080]
  Cofactors: Mn(2+), Mg(2+), Co(2+), K(+)
  Location: Cytoplasm
  Function: Catalyzes the formation of S-adenosylmethionine from methionine and ATP. The reaction comprises two steps that are both catalyzed by the same enzyme: formation of S-adenosylmethionine (AdoMet) and triphosphate, and subsequent hydrolysis of the triphosphate.

Pathway: S-adenosyl-L-methionine biosynthesis (amino-acid biosynthesis) in Triticum aestivum (Wheat).
